Left side:
- L-arginyl-tRNA(Arg): GENERIC:9673; reactive part 3'-(L-arginyl)adenylyl group (CHEBI:78513)
- L-leucyl-tRNA(Leu): GENERIC:9622; reactive part 3'-(L-leucyl)adenylyl group (CHEBI:78494)
Right side:
- cyclo(L-arginyl-L-leucyl) [cyclo(L-arginyl-L-leucyl)(+1)]: CHEBI:231492; formula C12H24N5O2, charge 1; SMILES CC(C)C[C@@H]1NC(=O)[C@H](CCCNC(N)=[NH2+])NC1=O
- tRNA(Arg): GENERIC:9658; reactive part AMP 3'-end residue (CHEBI:78442)
- tRNA(Leu): GENERIC:9613; reactive part AMP 3'-end residue (CHEBI:78442)
- 2 x H(+) [hydron]: CHEBI:15378; formula H, charge 1; SMILES [H+]
Reaction SMILES (left to right): *P(=O)([O-])OC[C@H]1O[C@@H](N2C=NC3=C2N=CN=C3N)[C@H](O)[C@@H]1OC(=O)[C@@H]([NH3+])CCCNC(N)=[NH2+].*P(=O)([O-])OC[C@H]1O[C@@H](N2C=NC3=C(N)N=CN=C32)[C@H](O)[C@@H]1OC(=O)[C@@H]([NH3+])CC(C)C>>CC(C)C[C@@H]1NC(=O)[C@H](CCCNC(N)=[NH2+])NC1=O.*P(=O)([O-])OC[C@H]1O[C@@H](N2C=NC3=C(N)N=CN=C32)[C@H](O)[C@@H]1O.*P(=O)([O-])OC[C@H]1O[C@@H](N2C=NC3=C(N)N=CN=C32)[C@H](O)[C@@H]1O.[H+].[H+]
Status: approved, chemically balanced.

Enzymes curated in Swiss-Prot (1 proteins, 1 organisms):
- Penicillium shearii (Eupenicillium shearii): eshA, Arginine-containing cyclodipeptide synthase eshA (P9WEK2; physiological direction left-to-right; experimental; PMID:36702957, PMID:40488354)

Literature: PMID:36702957

These participants make up RHEA:80427: L-arginyl-tRNA(Arg) + L-leucyl-tRNA(Leu) = cyclo(L-arginyl-L-leucyl) + tRNA(Arg) + tRNA(Leu) + 2 H(+)
